EIF2B1: innate immunity interactions
Curated in InnateDB. Organism: Homo sapiens.

ADRA2A physically associates with EIF2B1 (physical association). pull down, PMID 9235896
ADRA2B physically associates with EIF2B1 (physical association). pull down, PMID 9235896
ADRA2C physically associates with EIF2B1 (physical association). pull down, PMID 9235896
ADRB2 physically associates with EIF2B1 (physical association). anti tag coimmunoprecipitation, epithelial cell, embryonic kidney cell line, PMID 9235896
ADRB2 physically associates with EIF2B1 (physical association). coimmunoprecipitation, epithelial cell, embryonic kidney cell line, PMID 9235896
ADRB2 physically associates with EIF2B1 (physical association). pull down, PMID 9235896